MNXR164340: L-cysteine--[L-cysteinyl-carrier protein] ligase

Reaction: an L-cysteinyl-[PchE non-ribosomal peptide synthase] (MNXM1089772) + diphosphate (MNXM11) + AMP (MNXM728294) = a [PchE non-ribosomal peptide synthase] (MNXM12589) + ATP (MNXM3) + L-cysteine (MNXM738068)
Mass and charge balanced.
Compounds:
- an L-cysteinyl-[PchE non-ribosomal peptide synthase] (MNXM1089772; metacycM:L-cysteinyl-PchE), C17H31N4O9PS2*2, charge 0, SMILES [*]N[C@@H](COP(=O)([O-])OCC(C)(C)[C@@H](O)C(=O)NCCC(=O)NCCSC(=O)[C@@H]([NH3+])CS)C([*])=O
- diphosphate (MNXM11; chebi:33019), HO7P2, charge -3, SMILES [H]OP(=O)([O-])OP(=O)([O-])[O-]
- AMP (MNXM728294; chebi:456215), C10H12N5O7P, charge -2, SMILES NC1=NC=NC2=C1N=CN2[C@@H]1O[C@H](COP(=O)([O-])[O-])[C@@H](O)[C@H]1O
- a [PchE non-ribosomal peptide synthase] (MNXM12589; metacycM:PchE), C14H25N3O8PS*2, charge -1, SMILES [*]N[C@@H](COP(=O)([O-])OCC(C)(C)[C@@H](O)C(=O)NCCC(=O)NCCS)C([*])=O
- ATP (MNXM3; chebi:30616), C10H12N5O13P3, charge -4, SMILES NC1=NC=NC2=C1N=CN2[C@@H]1O[C@H](COP(=O)([O-])OP(=O)([O-])OP(=O)([O-])[O-])[C@@H](O)[C@H]1O
- L-cysteine (MNXM738068; chebi:35235), C3H7NO2S, charge 0, SMILES [NH3+][C@@H](CS)C(=O)[O-]
EC numbers: 6.2.1.69 (L-cysteine--[L-cysteinyl-carrier protein] ligase)

The same reaction in each source database:
- MetaCyc RXN-19465: L-cysteine + a [PchE non-ribosomal peptide synthase] + ATP => an L-cysteinyl-[PchE non-ribosomal peptide synthase] + AMP + diphosphate
